Chrysarobin (cpd07203) in ModelSEED biochemistry

formula C15H12O3, charge 0, mass 240.0; SMILES Cc1cc(O)c2c(O)c3c(O)cccc3cc2c1; InChIKey JBGKVNQFVAJOGC-UHFFFAOYSA-N

Synonyms: 1,8-dihydroxy-3-methyl-9(10H)-anthracenone; 1,8-dihydroxy-3-methylanthracen-9(10H)-one; 1,8-dihydroxy-3-methylanthrone; Chrysophanic acid 9-anthrone; Chrysophanol anthrone; chrysophanic acid-9-anthrone; chrysophanol anthrone; chrysophanol-9-anthrone

KEGG C10314; MetaCyc CPD-11587; ChEBI 3686

Consumed in:
- Chrysarobin => SEK4 (rxn21098)
- Chrysarobin => SEK4b (rxn21100)
- Chrysarobin => Aloin (rxn21101)
- O2 + Chrysarobin => H2O + Chrysophanol (rxn55646)